Regulated entity: THY1
Type: protein
Organism: Homo sapiens
Identifier: P04216
Protein name: Thy-1 membrane glycoprotein

Curated causal relations that act on it:
1. POU5F1 (POU domain, class 5, transcription factor 1) increases the expression of THY1 by transcriptional regulation (indirect).
  Evidence (PMID 17068183; Homo sapiens, embryonic stem cell): To enhance our understanding of the molecular basis of this differentiation event in humans, we used a functional genomics approach involving RNA interference-mediated suppression of OCT4 function in a human ESC line and analysis of the resulting transcriptional profiles to identify OCT4-dependent genes in human cells. We detected altered expression of >1,000 genes, including targets regulated directly by OCT4 either positively (NANOG, SOX2, REX1, LEFTB, LEFTA/EBAF DPPA4, THY1, and TDGF1) or negatively (CDX2, EOMES, BMP4, TBX18, Brachyury [T], DKK1, HLX1, GATA6, ID2, and DLX5), as well as targets for the OCT4-associated stem cell regulators SOX2 and NANOG.